Pathway: trehalose biosynthesis
Organism: Mycolicibacterium smegmatis (strain ATCC 700084 / mc(2)155) (Mycobacterium smegmatis)

Class: Glycan biosynthesis

Member: Trehalose-6-phosphate synthase, gene otsA (MSMEG_5892), UniProt A0R4M9, EC 2.4.1.15, 2.4.1.347
  ADP-alpha-D-glucose + D-glucose 6-phosphate = alpha,alpha-trehalose 6-phosphate + ADP + H(+) [RHEA:53880]
  CDP-alpha-D-glucose + D-glucose 6-phosphate = alpha,alpha-trehalose 6-phosphate + CDP + H(+) [RHEA:53884]
  GDP-alpha-D-glucose + D-glucose 6-phosphate = alpha,alpha-trehalose 6-phosphate + GDP + H(+) [RHEA:14605]
  TDP-alpha-D-glucose + D-glucose 6-phosphate = 5-methyl-UDP + alpha,alpha-trehalose 6-phosphate + H(+) [RHEA:53888]
  D-glucose 6-phosphate + UDP-alpha-D-glucose = alpha,alpha-trehalose 6-phosphate + UDP + H(+) [RHEA:18889]
  Regulation: Stimulated by the polynucleotide FII (physiological activator), and by chondroitin sulfate (CS) and heparin. Activation by the polyanion is inhibited by high salt concentration as well as by high concentrations of mononucleoside phosphates.
  Evidence for the pathway: curator inference
